The potential mechanism underlying the effects of gravity on myocardial remodelling
Alteration of calcium signalling in cardiomyocyte induced by simulated microgravity and hypergravity. Caizhi Liu, et al. Cell Prolif. 2020 Mar;53(3):e12783. PMC7106961, F5

Schematic of the potential mechanism underlying the effects of gravity on myocardial remodelling. Alteration of microgravity induces dynamic changes in intracellular calcium signalling. The increase in [Ca2+]i activates the CaMKII/HDAC4 signalling pathway and regulates myocardial remodelling. CaM, calmodulin; CaMKII, calmodulin‐dependent kinase type II; HDAC4, histone deacetylase 4; MEF2, myocyte enhancer factor 2; TF, transcription factor
